Terpenoid indole alkaloid biosynthesis in Catharanthus roseus: effects and prospects of environmental factors in metabolic engineering
Terpenoid indole alkaloid biosynthesis in Catharanthus roseus: effects and prospects of environmental factors in metabolic engineering. Yongliang Liu, et al. Biotechnol Lett. 2021;43(11):2085-2103. PMC8510960, F1

Schematic diagram of the TIA biosynthetic pathway in C. roseus, which is divided into three stages: upstream, midstream, and downstream as shown. ASα anthranilate synthase, ASO O-acetylstemmadenine oxidase, D4H desacetoxyvindoline-4-hydroxylase, DAT deacetylvindoline-4-O-acetyltransferase, 7DLGT 7-deoxyloganetic acid glucosyl transferase, 7DLH 7-deoxyloganic acid hydroxylase, G10H geraniol 10-hydroxylase, GES geraniol synthase, GO geissoschizine oxidase, GS geissoschizine synthase, HL1/2 hydrolase 1/2, HYS heteroyohimbine synthase, 10HGO 10-hydroxygeraniol oxidoreductase, IO iridoid oxidase, IS iridoid synthase, LAMT loganic acid methyltransferase, NMT 3-hydroxy-16-methoxy-2,3-dihydrotabersonine-N-methyltransferase, 16OMT 16-hydroxytabersonine-O-methyltransferase, PRX1 peroxidase 1, SAT stemmadenine-O-acetyltransferase, SGD strictosidine β-glucosidase, SLS secologanin synthase, SS serpentine synthase, STR strictosidine synthase, T3O tabersonine 3-oxygenase, T3R tabersonine 3-reductase, T16H2 tabersonine 16-hydroxylase 2, TDC tryptophan decarboxylase, THAS tetrahydroalstonine synthase
